# Potassium channel complex (Kcnb1,Kcne2)

Organism: Rattus norvegicus
Source: CORUM
Cell line: rat heart tissue
Purification: coimmunoprecipitation
Reference: PMID 19219384

Kv2.1 is a voltage-gated potassium (Kv) channel alpha-subunit expressed in mammalian heart and brain. MinK-related peptides (MiRPs), encoded by KCNE genes, are single-transmembrane domain ancillary subunits that form complexes with Kv channel alpha-subunits to modify their function. With native coimmunoprecipitations native MinK-Kv2.1 and MiRP1-Kv2.1 complexes in rat heart tissue were detected.

Subunits (2):
- Kcnb1 (potassium voltage-gated channel subfamily B member 1): Potassium voltage-gated channel subfamily B member 1
- Kcne2 (potassium voltage-gated channel subfamily E regulatory subunit 2): Potassium voltage-gated channel subfamily E member 2

Synonyms: Kv2.1-MiRP1 complex
Functions: potassium channel activity; potassium channel complex; voltage-gated potassium channel complex
Disease: Mutations in human MinK (KCNE1) and MiRP1 (KCNE2) are associated with inherited and acquired forms of long QT syndrome (LQTS).
